Reaction: [Protein]-dehydroalanine (MNXM1089633) + 4 H(+) (MNXM1) + pyridinium-3-carboxylate-5-thiocarboxylate mononucleotide (MNXM745495) = [Protein]-S-[5-carboxy-1-(5-O-phosphono-beta-D-ribofuranosyl)pyridin-1-ium-3-carbonyl]-L-cysteine (MNXM743699)
Mass and charge balanced.

The same reaction in each source database:
- KEGG: [Protein]-S-[5-carboxy-1-(5-O-phosphono-beta-D-ribofuranosyl)pyridin-1-ium-3-carbonyl]-L-cysteine <=> [Protein]-dehydroalanine + Pyridinium-3-carboxy-5-thiocarboxylic acid mononucleotide

Names: intrinsic cysteine-dependent pyridinium-3,5-bisthiocarboxylic acid mononucleotide synthase
EC numbers: 4.4.1.37 (intrinsic cysteine-dependent pyridinium-3,5-bisthiocarboxylic acid mononucleotide synthase)
Source identifiers: KEGG R12061
MetaNetX MNXR163626
